# References for The VAMP-associated protein (VAP) Family (TC 9.B.17)

Furuita, K., M. Hiraoka, K. Hanada, T. Fujiwara, and C. Kojima. (2021). Sequence requirements of the FFAT-like motif for specific binding to VAP-A are revealed by NMR. FEBS Lett. 595: 2248-2256.
Kang, H. and C.J. Lee. (2024). Transmembrane proteins with unknown function (TMEMs) as ion channels: electrophysiological properties, structure, and pathophysiological roles. Exp Mol Med 56: 850-860.
Lev, S., D. Ben Halevy, D. Peretti, and N. Dahan. (2008). The VAP protein family: from cellular functions to motor neuron disease. Trends Cell Biol. 18: 282-290.
Li, M.T., W. Di, H. Xu, Y.K. Yang, H.W. Chen, F.X. Zhang, Z.H. Zhai, and D.Y. Chen. (2013). Negative regulation of RIG-I-mediated innate antiviral signaling by SEC14L1. J. Virol. 87: 10037-10046.
Mei, S., J. Lin, Z. Liu, and C. Li. (2022). A Novel Mutation in the FYCO1 Gene Causing Congenital Cataract: Case Study of a Chinese Family. Dis Markers 2022: 5838104.
Mendes, L.F.S. and A.J. Costa-Filho. (2022). A gold revision of the Golgi Dynamics (GOLD) domain structure and associated cell functionalities. FEBS Lett. 596: 973-990.
Ribeiro, F.M., L.T. Ferreira, S. Marion, S. Fontes, M. Gomez, S.S. Ferguson, M.A. Prado, and V.F. Prado. (2007). SEC14-like protein 1 interacts with cholinergic transporters. Neurochem Int 50: 356-364.
Sohda, M., Y. Misumi, A. Yamamoto, A. Yano, N. Nakamura, and Y. Ikehara. (2001). Identification and characterization of a novel Golgi protein, GCP60, that interacts with the integral membrane protein giantin. J. Biol. Chem. 276: 45298-45306.
Yamanaka, T., R. Nishiyama, T. Shimogori, and N. Nukina. (2020). Proteomics-Based Approach Identifies Altered ER Domain Properties by ALS-Linked VAPB Mutation. Sci Rep 10: 7610.
Yang, Y. and D.J. Klionsky. (2020). A novel reticulophagy receptor, Epr1: a bridge between the phagophore protein Atg8 and ER transmembrane VAP proteins. Autophagy 1-2. [Epub: Ahead of Print]
Zhou, L., H. Li, H. Yao, X. Dai, P. Gao, and H. Cheng. (2023). TMED family genes and their roles in human diseases. Int J Med Sci 20: 1732-1743.